Pathway figure: Natural killer (NK) cell/tumor cytotoxicity pathway
Paper: Granule-Dependent Natural Killer Cell Cytotoxicity to Fungal Pathogens. Henry Ogbomo, et al. Front Immunol. 2016;7:692. PMC5225108, F1
Text mining of the figure suggests these Homo sapiens genes: PIK3R4, PIK3CA, CD226, PIK3CD, MAPK1, PIK3R5, CD244, PIK3CB, PIK3R6, KLRK1, PIK3CG, RAC2, MAPK3, RAC3, NCR1, RAC1, NCR2, RHOG, PIK3R3, NCR3

Caption: Natural killer (NK) cell/tumor cytotoxicity pathway. Following receptor–ligand interaction, NK cell receptors initiate multiple signaling cascades. While the natural cytotoxic receptors (NKp30, NKp44, and NKp46) signal through Src family kinase (SFK) to activate PI3K/Rac/Erk pathway, DNAM-1 and 2B4 signal SFK to activate Rac/Erk pathway, thereby leading to cytotoxicity.
